a fatty aldehyde + NADP(+) + H2O = a fatty acid + NADPH + 2 H(+)
Rhea reaction RHEA:80823

Left side:
- a fatty aldehyde [fatty aldehyde]: CHEBI:35746; formula CHOR, charge 0; SMILES *C=O
- NADP(+) [NADP(3−)]: CHEBI:58349; formula C21H25N7O17P3, charge -3; SMILES NC(=O)c1ccc[n+]([C@@H]2O[C@H](COP(=O)([O-])OP(=O)([O-])OC[C@H]3O[C@@H](n4cnc5c(N)ncnc54)[C@H](OP(=O)([O-])[O-])[C@@H]3O)[C@@H](O)[C@H]2O)c1
- H2O [water]: CHEBI:15377; formula H2O, charge 0; SMILES O
Right side:
- a fatty acid [fatty acid anion]: CHEBI:28868; formula CO2R, charge -1; SMILES *C(=O)[O-]
- NADPH [NADPH(4−)]: CHEBI:57783; formula C21H26N7O17P3, charge -4; SMILES NC(=O)C1=CN([C@@H]2O[C@H](COP(=O)([O-])OP(=O)([O-])OC[C@H]3O[C@@H](n4cnc5c(N)ncnc54)[C@H](OP(=O)([O-])[O-])[C@@H]3O)[C@@H](O)[C@H]2O)C=CC1
- 2 x H(+) [hydron]: CHEBI:15378; formula H, charge 1; SMILES [H+]
Reaction SMILES (left to right): *C([H])=O.NC(=O)C1=CC=C[N+]([C@@H]2O[C@H](COP(=O)([O-])OP(=O)([O-])OC[C@H]3O[C@@H](N4C=NC5=C4N=CN=C5N)[C@H](OP(=O)([O-])[O-])[C@@H]3O)[C@@H](O)[C@H]2O)=C1.[H]O[H]>>*C(=O)[O-].NC(=O)C1=CN([C@@H]2O[C@H](COP(=O)([O-])OP(=O)([O-])OC[C@H]3O[C@@H](N4C=NC5=C4N=CN=C5N)[C@H](OP(=O)([O-])[O-])[C@@H]3O)[C@@H](O)[C@H]2O)C=CC1.[H+].[H+]
Status: approved, chemically balanced.
Gene Ontology function: GO:0033721 aldehyde dehydrogenase (NADP+) activity
Specific form of: an aldehyde + NADP(+) + H2O = a carboxylate + NADPH + 2 H(+) (RHEA:11888)
General form of 2 reaction(s):
- a short-chain fatty aldehyde + NADP(+) + H2O = a short-chain fatty acid + NADPH + 2 H(+) (RHEA:76967)
- a medium-chain fatty aldehyde + NADP(+) + H2O = a medium-chain fatty acid + NADPH + 2 H(+) (RHEA:80815)

Literature: PMID:17382292, PMID:11012673
